Equation: (R)-prunasin + H2O = mandelonitrile + D-glucose
Left side:
- (R)-prunasin: CHEBI:17396; formula C14H17NO6, charge 0; SMILES N#C[C@H](O[C@@H]1O[C@H](CO)[C@@H](O)[C@H](O)[C@H]1O)c1ccccc1
- H2O [water]: CHEBI:15377; formula H2O, charge 0; SMILES O
Right side:
- mandelonitrile: CHEBI:16910; formula C8H7NO, charge 0; SMILES N#CC(O)c1ccccc1
- D-glucose [D-glucopyranose]: CHEBI:4167; formula C6H12O6, charge 0; SMILES OC[C@H]1OC(O)[C@H](O)[C@@H](O)[C@@H]1O
Reaction SMILES (left to right): N#C[C@H](O[C@@H]1O[C@H](CO)[C@@H](O)[C@H](O)[C@H]1O)C1=CC=CC=C1.[H]O[H]>>N#CC(O)C1=CC=CC=C1.OC[C@H]1OC(O)[C@H](O)[C@@H](O)[C@@H]1O
Status: approved, chemically balanced.

Enzymes curated in Swiss-Prot (3 proteins, 1 organisms):
- Prunus serotina (Black cherry): (P29263); (P29264); (P29265)

Literature: PMID:3109321, PMID:9446681, PMID:12114579, PMID:16652959

Enzyme classification: EC 3.2.1.118, prunasin beta-glucosidase
Gene Ontology function: GO:0050224 prunasin beta-glucosidase activity
Cross-references: MetaCyc PRUNASIN-BETA-GLUCOSIDASE-RXN; KEGG R02558
Rhea entry RHEA:16489.
